Reaction catalysed:
- an N-(2R-hydroxy-very-long-chain fatty acyl)-(R)-4-hydroxysphingoid base + a 1,2-diacyl-sn-glycero-3-phospho-(1D-myo-inositol) = a 1D-myo-inositol-1-phospho-N-[(R)-2-hydroxy-very-long-chain fatty acyl]-(R)-4-hydroxysphingoid base + a 1,2-diacyl-sn-glycerol
Rhea reactions: an N-(2R-hydroxy-very-long-chain fatty acyl)-(R)-4-hydroxysphingoid base + a 1,2-diacyl-sn-glycero-3-phospho-(1D-myo-inositol) = a 1D-myo-inositol-1-phospho-N-[(R)-2-hydroxy-very-long-chain fatty acyl]-(R)-4-hydroxysphingoid base + a 1,2-diacyl-sn-glycerol (RHEA:64536)
Cofactors recorded on its proteins: Mn(2+) (1)
Pathways recorded on its proteins:
- Sphingolipid metabolism (2)

Swiss-Prot proteins (3 in 2 organisms):
- Arabidopsis thaliana (Mouse-ear cress): GINT1 (Q84WB7), IPCS2 (Q9SH93)
- Saccharomyces cerevisiae (strain ATCC 204508 / S288c) (Baker's yeast): AUR1 (P36107)

This is EC 2.7.1.227, inositol phosphorylceramide synthase.
Class: Transferases (EC 2.-.-.-) > Transferring phosphorus-containing groups (EC 2.7.-.-) > Phosphotransferases with an alcohol group as acceptor (EC 2.7.1.-)
Comments:
- The enzyme, characterized from yeast, attaches a phosphoinositol headgroup to alpha-hydroxyphytoceramides, generating a very-long-chain inositol phospho-alpha hydroxyphytoceramide (IPC), the simplest of the three complex sphingolipids produced by yeast.
